CBLB: pathway-derived functional interactions
Reactome functional interaction network. Organism: Homo sapiens.

- CBLB acts on [activation] AKT1, EGF, EGFR.
- CBLB acts on [catalysis] ERBB2, ERBB4.
- CBLB is acted on by [activation] FCER1A, FCER1G, IGHE, LYN, MS4A2, SYK.
- CBLB is functionally linked, without direction, to [same complex, shared input] CD40, CD40LG, TRAF2, TRAF6.
- CBLB is inhibited by (-) [inhibition] SPRY2.